Tiaprofenic acid Predicted Metabolism Pathway (SMP0174732, PW176410)

Organism: Homo sapiens
Category: Metabolic

Description:
Metabolites of Tiaprofenic acid are predicted with biotransformer.

Proteins:
Cytochrome P450 3A4 (CYP3A4, P08684)

Compounds and other labels in the diagram:
Liver; Tiaprofenic acid

References:
PMID 35536252, PMID 11181494, PMID 3460094, PMID 3267210